zinc finger protein 668
KEGG ortholog K27106
Symbol: ZNF668

Diseases
- Neurodevelopmental disorder with dysmorphic facies (H02535)

Functional classification
- KEGG Orthology (KO) > Brite Hierarchies > Protein families: genetic information processing > Transcription factors
- Transcription factors > Eukaryotic type > Zinc finger > Cys2His2 others

Genes in model organisms
- Homo sapiens (human): ZNF668
- Mus musculus (house mouse): Zfp668
- Rattus norvegicus (rat): Zfp668
- Danio rerio (zebrafish): znf668

References
- Alsaif HS et al. ZNF668 deficiency causes a recognizable disorder of DNA damage repair. Hum Genet 140:1395-1401 (2021) doi:10.1007/s00439-021-02321-z
